Dynll1 (MGI:MGI:1861457)
Organism: Mus musculus
Type: Gene Ontology causal activity model

Annotated activities:
- Dynll1 has dynein intermediate chain binding; input Dync1i1 [physical interaction: PMID 11148215]
- Dynll1 has enzyme inhibitor activity [sequence orthology: GO_REF:0000008]
- Dynll1 acts causally upstream of or within intraciliary retrograde transport [mutant phenotype: PMID 25294941]
- Dynll1 acts causally upstream of or within positive regulation of non-motile cilium assembly (occurs in limb bud) [mutant phenotype: PMID 25294941]
- Dynll1 acts causally upstream of or within negative regulation of nitric oxide biosynthetic process [sequence orthology: GO_REF:0000008]
- Dynll1 acts causally upstream of or within mitocytosis [mutant phenotype: PMID 34048705]
- Dynll1 acts causally upstream of or within regulation of mitochondrial membrane potential [mutant phenotype: PMID 34048705]
- Dynll1 acts causally upstream of or within positive regulation of non-motile cilium assembly (occurs in kidney medulla collecting duct epithelial cell) [genetic interaction: PMID 25294941]
- Dynll1 acts causally upstream of or within motile cilium assembly (occurs in node) [mutant phenotype: PMID 25294941]
- Dynll1 acts causally upstream of or within positive regulation of non-motile cilium assembly (occurs in neural tube) [mutant phenotype: PMID 25294941]
- Dynll1 has protein binding; input Bcl2l11 [physical interaction: PMID 14561217]
- Dynll1 has protein binding; input Dync2i2 [physical interaction: PMID 25294941]
- Dynll1 has protein binding [physical interaction: PMID 16098226]
- Dynll1 has protein binding; input Bcl2l11; occurs in T cell [physical interaction: PMID 15136728]
- Dynll1 has protein domain specific binding [physical interaction: PMID 16098226]
Other statements:
- Dynll1 (located in cytoskeleton (part of T cell)) [direct assay: PMID 15136728]
- Dynll1 (located in cytosol (part of T cell)) [direct assay: PMID 15136728]
- Dynll1 (located in membrane (part of T cell)) [direct assay: PMID 15136728]
- Dynll1 (part of cytoplasmic dynein complex) [sequence alignment: PMID 8702622]